Pathway: fatty acid biosynthesis
Organism: Jannaschia sp. (strain CCS1)

Class: Lipid metabolism

Member: Acyl carrier protein, gene acpP (Jann_1627), UniProt Q28RW8
  Location: Cytoplasm
  Function: Carrier of the growing fatty acid chain in fatty acid biosynthesis.
  Evidence for the pathway: by sequence model
Member: Beta-ketoacyl-[acyl-carrier-protein] synthase III, gene fabH (Jann_1784), UniProt Q28RG1, EC 2.3.1.180
  malonyl-[ACP] + acetyl-CoA + H(+) = 3-oxobutanoyl-[ACP] + CO2 + CoA [RHEA:12080]
  Location: Cytoplasm
  Function: Catalyzes the condensation reaction of fatty acid synthesis by the addition to an acyl acceptor of two carbons from malonyl-ACP. Catalyzes the first condensation reaction which initiates fatty acid synthesis and may therefore play a role in governing the total rate of fatty acid production. Possesses both acetoacetyl-ACP synthase and acetyl transacylase activities. Its substrate specificity determines the biosynthesis of branched-chain and/or straight-chain of fatty acids.
  Evidence for the pathway: by sequence model
